C2b-C5a:C2b+*+*-*+O5a+S2a:C8y-C8y
KEGG reaction class RC02968 (atom-type changes at the reaction centre, the different atoms and the matched atoms)

## Substrate-product pairs
* p-Coumaroyl-CoA / 4-Hydroxybenzoyl-CoA

## Reactions
* p-Coumaroyl-CoA + CoA + NAD+ + H2O <=> 4-Hydroxybenzoyl-CoA + Acetyl-CoA + NADH + H+ (R08767)

## Pathways
* Ubiquinone and other terpenoid-quinone biosynthesis (rn00130)
* Biosynthesis of secondary metabolites (rn01110)
